morphine:NAD+ 6-oxidoreductase
KEGG reaction R03591

## Equation
Morphine + NAD+ <=> Morphinone + NADH + H+

## Compounds
- NAD+ (C00003, C21H28N7O14P2)
- NADH (C00004, C21H29N7O14P2)
- H+ (C00080, H)
- Morphine (C01516, C17H19NO3)
- Morphinone (C01735, C17H17NO3)

## Substrate-product pairs
- NAD+ / NADH (RC00001)
- Morphine / Morphinone (RC00206)

## Pathways
- Isoquinoline alkaloid biosynthesis (map00950)
- Metabolic pathways (map01100)
- Biosynthesis of secondary metabolites (map01110)

## Enzymes
- morphine 6-dehydrogenase (EC 1.1.1.218)

## Orthologs
- morphine 6-dehydrogenase (morA, K03378)

## Comment
- NADP+ (see R03592)

## Cross-references
- RHEA: 14320
